Organism: Mus musculus (Mouse)

Member: Peroxynitrite isomerase THAP4, gene Thap4, UniProt Q6P3Z3, EC 5.99.-.-
  peroxynitrite => nitrate [RHEA:63116]
  Cofactors: heme b
  Location: Cytoplasm. Nucleus
  Evidence for the pathway: by similarity

Pathway: Nitrogen metabolism in Mus musculus (Mouse).
